DUMP biosynthesis in Streptomyces avermitilis (strain ATCC 31267 / DSM 46492 / JCM 5070 / NBRC 14893 / NCIMB 12804 / NRRL 8165 / MA-4680)

Class: Pyrimidine metabolism

Sub-pathway: dUMP from dCTP
Step 1 of 1: dCTP deaminase, dUMP-forming, gene dcd (SAV_4464), UniProt Q82EZ9, EC 3.5.4.30
  dCTP + 2 H2O = dUMP + NH4(+) + diphosphate [RHEA:19205]
  Evidence for the pathway: by sequence model

Sub-pathway: dUMP from dCTP (dUTP route)
Step 2 of 2: Deoxyuridine 5'-triphosphate nucleotidohydrolase, gene dut (SAV_2399), UniProt Q82KK4, EC 3.6.1.23
  dUTP + H2O = dUMP + diphosphate + H(+) [RHEA:10248]
  Cofactors: Mg(2+)
  Evidence for the pathway: by sequence model
